Macrolides
organism not stated, Comparative Toxicogenomics Database, MeSH D018942

Macrolides results in decreased activity of protein:
- CYP3A4 (PMID 16556082)
